Pathway: L-valine biosynthesis
Organism: Histophilus somni (strain 129Pt) (Haemophilus somnus)

Class: Amino-acid biosynthesis

Sub-pathway: L-valine from pyruvate
Step 2 of 4: Ketol-acid reductoisomerase (NADP(+)), gene ilvC (HS_1671), UniProt Q0I511, EC 1.1.1.86
  (2R)-2,3-dihydroxy-3-methylbutanoate + NADP(+) = (2S)-2-acetolactate + NADPH + H(+) [RHEA:22068]
  (2R,3R)-2,3-dihydroxy-3-methylpentanoate + NADP(+) = (S)-2-ethyl-2-hydroxy-3-oxobutanoate + NADPH + H(+) [RHEA:13493]
  Cofactors: Mg(2+)
  Function: Involved in the biosynthesis of branched-chain amino acids (BCAA). Catalyzes an alkyl-migration followed by a ketol-acid reduction of (S)-2-acetolactate (S2AL) to yield (R)-2,3-dihydroxy-isovalerate. In the isomerase reaction, S2AL is rearranged via a Mg-dependent methyl migration to produce 3-hydroxy-3-methyl-2-ketobutyrate (HMKB). In the reductase reaction, this 2-ketoacid undergoes a metal-dependent reduction by NADPH to yield (R)-2,3-dihydroxy-isovalerate.
  Evidence for the pathway: by sequence model
Step 3 of 4: Dihydroxy-acid dehydratase, gene ilvD (HS_0342), UniProt Q0I1F1, EC 4.2.1.9
  (2R)-2,3-dihydroxy-3-methylbutanoate => 3-methyl-2-oxobutanoate + H2O [RHEA:24809]
  (2R,3R)-2,3-dihydroxy-3-methylpentanoate => (S)-3-methyl-2-oxopentanoate + H2O [RHEA:27694]
  Cofactors: [2Fe-2S] cluster, Mg(2+)
  Function: Functions in the biosynthesis of branched-chain amino acids. Catalyzes the dehydration of (2R,3R)-2,3-dihydroxy-3-methylpentanoate (2,3-dihydroxy-3-methylvalerate) into 2-oxo-3-methylpentanoate (2-oxo-3-methylvalerate) and of (2R)-2,3-dihydroxy-3-methylbutanoate (2,3-dihydroxyisovalerate) into 2-oxo-3-methylbutanoate (2-oxoisovalerate), the penultimate precursor to L-isoleucine and L-valine, respectively.
  Evidence for the pathway: by sequence model
